ydiFO
Escherichia coli K-12 MG1655, RegulonDB 14.5

Location: 1775587-1778347, forward strand
Promoter sequences: the transcription start is the capital letter

Genes in order:
1. ydiF (b1694): acetate-CoA transferase YdiF
2. ydiO (b1695): putative acyl-CoA dehydrogenase YdiO

Transcription units:
- ydiF, ydiO. Weak evidence.
